Human mitochondrial fatty acid biosynthesis (mtFAS) pathway
Altered Metabolic Flexibility in Inherited Metabolic Diseases of Mitochondrial Fatty Acid Metabolism. Sara Tucci, et al. Int J Mol Sci. 2021 Apr;22(7):3799. PMC8038842, Figure 2

The human mitochondrial fatty acid biosynthesis (mtFAS) pathway. The mFAS pathway is shown in blue, and the lipoic acid biosynthesis pathway is shown in green. The end product of mFAS is octanoyl-ACP, which is used as a substrate for the biosynthesis of lipoic acid. Acyl-ACP actively participates in oxidative phosphorylation (OXPHOS) assembly. CII, complex II of the electron transport chain; LA, lipoic acid; ACSF3, acyl-CoA synthetase family member 3; MCAT, malonyl CoA-acyl carrier protein transacylase; OXSM, 3-oxoacyl-ACP synthase; CBR4, carbonyl reductase 4; HSD17β, 3-ketoacyl-ACP reductase alpha subunit; HTD2, hydroxyacyl-thioester dehydratase type 2; MECR, mitochondrial 2-enoyl thioester reductase; LIAS, lipoic acid synthetase; Lipt1, lipoyltransferase 1; DLAT, dihydrolipoamide S-acetyltransferase; PDHX, pyruvate dehydrogenase protein X component; DLST, dihydrolipoyllysine residue succinyltransferase component of 2-oxoglutarate dehydrogenase complex; DBT, dihydrolipoyl acyltransferase.

Automatic matches of the figure's words to Homo sapiens gene names (unchecked): ACSF3, MCAT, OXSM, LIPT2, LIAS, LIPT1, HTD2, DLST, DLAT, DBT, MECR, PDHX
